Organism: Mus musculus
Source: PhosphoSitePlus regulatory sites

Modified sites with a known effect (2):
- Y256 phosphorylation: IRSEENIyTIEENVY | function: molecular association, regulation | protein binding: BAT3 (disrupted) | PMID 22863785
- Y263 phosphorylation: YTIEENVyEVENSNE | function: molecular association, regulation | protein binding: BAT3 (disrupted) | PMID 22863785

Protein: Havcr2 (hepatitis A virus cellular receptor 2)
Protein type: Membrane protein, integral; Receptor, misc.
UniProt: Q8VIM0
